Organism: Cricetulus griseus
Source: CORUM 5.0

Subunits:
1. CRK
2. RAPGEF1

Complex: CRK-RAPGEF1 complex